Organism: Escherichia coli K-12 MG1655
Location: Cell inner membrane; Multi-pass membrane protein
General function: Involved in amino acid transmembrane transporter activity
Specific function: Involved in transporting tryptophan across the cytoplasmic membrane

Metabolites:
Hydrogen ion; Indole; L-Tryptophan

Gene Ontology:
Component: cell part; integral to membrane; integral to plasma membrane; intrinsic to membrane; membrane; membrane part
Function: active transmembrane transporter activity; amine transmembrane transporter activity; amino acid transmembrane transporter activity; aromatic amino acid transmembrane transporter activity; transmembrane transporter activity; transporter activity
Process: amine transport; amino acid transport; aromatic amino acid transport; establishment of localization; transport

References:
PMID 9278503, PMID 15919996, PMID 16738553, PMID 1987112, PMID 1904443, PMID 7814318, PMID 2061290

Protein: Tryptophan-specific transport protein (mtr, b3161, UniProt P0AAD2); also called Tryptophan permease